Organism: Homo sapiens
Source: CollecTRI2
Regulator class: DNA-binding transcription factor
Content: signed links from curated resources and from text mining of abstracts (ExTRI2); counts in brackets are statements of an increase or a decrease

Repressed targets (1):
- HOXA10 (homeobox A10): ExTRI2, TRRUST, GOA, GEREDB (0 up, 4 down); PMID 16049025

Regulator: GZF1 (GDNF inducible zinc finger protein 1)
